MNXR148710: (S)-tetrahydrocolumbamine, NADPH:oxygen oxidoreductase (methylenedioxy-bridge-forming)

Reaction: (S)-tetrahydrocolumbamine (MNXM1303) + H(+) (MNXM1) + O2 (MNXM735438) + NADPH (MNXM738702) = (S)-canadine (MNXM1610) + NADP(+) (MNXM5) + 2 H2O (WATER)
Mass and charge balanced.
EC numbers: 1.14.19.68 ((S)-canadine synthase); 1.14.21.5 (Transferred entry: 1.14.19.68)

The same reaction in each source database:
- SABIO-RK 4092: 2 H2O + NADP+ + (S)-Canadine = H+ + NADPH + O2 + 5,8,13,13a-Tetrahydrocolumbamine
- ModelSEED rxn03051 ((S)-tetrahydrocolumbamine, NADPH:oxygen oxidoreductase (methylenedioxy-bridge-forming); (S)-canadine synthase; (S)-tetrahydroberberine synthase; (S)-tetrahydrocolumbamine oxidase (methylenedioxy-bridge-forming); (S)-tetrahydrocolumbamine, NADPH:oxygen oxidoreductase; (S)-tetrahydrocolumbamine,NADPH:oxygen oxidoreductase (methylenedioxy-bridge-forming); (methylenedioxy-bridge-forming); R04400): 2 H2O + NADP + (S)-Canadine = NADPH + O2 + H+ + Isocorypalmine
- ModelSEED rxn16898 ((S)-tetrahydrocolumbamine oxidase (methylenedioxy-bridge-forming); (S)-canadine synthase; (S)-tetrahydroberberine synthase; (S)-tetrahydrocolumbamine, NADPH:oxygen oxidoreductase; (S)-tetrahydrocolumbamine, NADPH:oxygen oxidoreductase (methylenedioxy-bridge-forming); (S)-tetrahydrocolumbamine,NADPH:oxygen oxidoreductase (methylenedioxy-bridge-forming); (methylenedioxy-bridge-forming); 1.1.3.36-RXN.v): NADPH + O2 + H+ + Isocorypalmine = 2 H2O + NADP + (S)-Canadine
